cardiolipin biosynthesis II

Organism: Homo sapiens
Source: HumanCyc 17.1

Identifier: PWY-5269
Pathway class: Cardiolipin Biosynthesis
Evidence: computational, experimental

Summary:
a cardiolipin is an anionic membrane phospholipid. Along with phosphatidylglycerol, the anionic lipids are important for the biogenesis and function of membranes. Cardiolipin is present in the mitochondrial membrane in eukaryotes. Cardiolipin is formed by the condensation of one molecule of a CDP-diacylglycerol and one molecule of a phosphatidylglycerol.

Reaction steps:
1. a CDP-diacylglycerol + sn-glycerol-3-phosphate => H+ + CMP + an L-1-phosphatidylglycerol-phosphate (EC 2.7.8.5; PHOSPHAGLYPSYN-RXN)
   enzyme: CDP-diacylglycerol--glycerol-3-phosphate 3-phosphatidyltransferase, encoded by PGS1; located in endoplasmic reticulum membrane. Note: mitochondrial CDP-diacylglycerol--glycerol-3-phosphate 3-phosphatidyltransferase (PGP synthase) catalyzes the first step in the cardiolipin branch of phospholipid biosynthesis in mammalian cells. The human enzyme has not been studied yet, but the homologous protein from Chinese Hamster Ovary (CHO) cells has been investigated. Expression of a cDNA from the CHO cells in E. coli resulted in 90-fold increase of PGP synthase specific activity, establishing that HS01560 encodes PGP synthase [PMID 9880566].
2. H2O + an L-1-phosphatidylglycerol-phosphate => phosphate + an L-1-phosphatidyl-glycerol (EC 3.1.3.27; PGPPHOSPHA-RXN)
   no enzyme is linked to this step in the database
3. a CDP-diacylglycerol + an L-1-phosphatidyl-glycerol => H+ + CMP + a cardiolipin (EC 2.7.8.41; RXN-8141)
   enzyme: Cardiolipin synthetase, encoded by CRLS1

Genes (3): PGS1, CRLS1, PTPMT1
